2-hexadecanoyl-sn-glycero-3-phosphocholine + hexadecanoyl-CoA = 1,2-dihexadecanoyl-sn-glycero-3-phosphocholine + CoA
Rhea reaction RHEA:86891

Left side:
- 2-hexadecanoyl-sn-glycero-3-phosphocholine [2-palmitoyl-sn-glycero-3-phosphocholine]: CHEBI:76078; formula C24H50NO7P, charge 0; SMILES CCCCCCCCCCCCCCCC(=O)O[C@H](CO)COP(=O)([O-])OCC[N+](C)(C)C
- hexadecanoyl-CoA [palmitoyl-CoA(4−)]: CHEBI:57379; formula C37H62N7O17P3S, charge -4; SMILES CCCCCCCCCCCCCCCC(=O)SCCNC(=O)CCNC(=O)[C@H](O)C(C)(C)COP(=O)([O-])OP(=O)([O-])OC[C@H]1O[C@@H](n2cnc3c(N)ncnc32)[C@H](O)[C@@H]1OP(=O)([O-])[O-]
Right side:
- 1,2-dihexadecanoyl-sn-glycero-3-phosphocholine: CHEBI:72999; formula C40H80NO8P, charge 0; SMILES CCCCCCCCCCCCCCCC(=O)OC[C@H](COP(=O)([O-])OCC[N+](C)(C)C)OC(=O)CCCCCCCCCCCCCCC
- CoA [coenzyme A(4−)]: CHEBI:57287; formula C21H32N7O16P3S, charge -4; SMILES CC(C)(COP(=O)([O-])OP(=O)([O-])OC[C@H]1O[C@@H](n2cnc3c(N)ncnc32)[C@H](O)[C@@H]1OP(=O)([O-])[O-])[C@@H](O)C(=O)NCCC(=O)NCCS
Reaction SMILES (left to right): CCCCCCCCCCCCCCCC(=O)O[C@H](CO)COP(=O)([O-])OCC[N+](C)(C)C.CCCCCCCCCCCCCCCC(=O)SCCNC(=O)CCNC(=O)[C@H](O)C(C)(C)COP(=O)([O-])OP(=O)([O-])OC[C@H]1O[C@@H](N2C=NC3=C2N=CN=C3N)[C@H](O)[C@@H]1OP(=O)([O-])[O-]>>CCCCCCCCCCCCCCCC(=O)OC[C@H](COP(=O)([O-])OCC[N+](C)(C)C)OC(=O)CCCCCCCCCCCCCCC.CC(C)(COP(=O)([O-])OP(=O)([O-])OC[C@H]1O[C@@H](N2C=NC3=C2N=CN=C3N)[C@H](O)[C@@H]1OP(=O)([O-])[O-])[C@@H](O)C(=O)NCCC(=O)NCCS
Status: approved, chemically balanced.
Specific form of: a 2-acyl-sn-glycero-3-phosphocholine + an acyl-CoA = a 1,2-diacyl-sn-glycero-3-phosphocholine + CoA (RHEA:10332)

Enzymes curated in Swiss-Prot (2 proteins, 2 organisms):
- Homo sapiens (Human): LPCAT4, Lysophospholipid acyltransferase LPCAT4 (Q643R3; physiological direction left-to-right; experimental; PMID:41740885)
- Mus musculus (Mouse): Lpcat4, Lysophospholipid acyltransferase LPCAT4 (Q6NVG1; physiological direction left-to-right; by similarity)

Literature: PMID:41740885
